Organism: Pseudomonas putida (strain GB-1)

Member: Glutarate 2-hydroxylase, gene glaH (PputGB1_2874), UniProt B0KUT6, EC 1.14.11.64
  glutarate + 2-oxoglutarate + O2 => (S)-2-hydroxyglutarate + succinate + CO2 [RHEA:13821]
  Cofactors: Fe(2+)
  Function: Acts as an alpha-ketoglutarate-dependent dioxygenase catalyzing hydroxylation of glutarate (GA) to L-2-hydroxyglutarate (L2HG). Functions in a L-lysine degradation pathway that proceeds via cadaverine, glutarate and L-2-hydroxyglutarate.
  Evidence for the pathway: by sequence model

Pathway: Amino-acid degradation in Pseudomonas putida (strain GB-1).
